A KEGG ortholog group

## Functional classification
- KEGG Orthology (KO) > Not Included in Pathway or Brite > Unclassified: signaling and cellular processes > Signaling proteins

Name of this ortholog: ral guanine nucleotide dissociation stimulator-like 3
KEGG ortholog K17639
Symbol: RGL3

## Genes in model organisms
- Homo sapiens (human): RGL3
- Mus musculus (house mouse): Rgl3
- Rattus norvegicus (rat): Rgl3

## Cross-references
- GO: 0005085

## References
- Shao H and Andres DA. A novel RalGEF-like protein, RGL3, as a candidate effector for rit and Ras. J Biol Chem 275:26914-24 (2000) doi:10.1074/jbc.M002241200
- Ferro E and Trabalzini L. RalGDS family members couple Ras to Ral signalling and that's not all. Cell Signal 22:1804-10 (2010) doi:10.1016/j.cellsig.2010.05.010
